NINJ1
Organism: Homo sapiens

Complexes listed under this subunit:
NINJ1 homo-oligomer complex: NINJ1 x6 [CORUM, PDB; PMID 28067406; PDB:8uip, PDB:8cqr, PDB:8sza]